MNXR183025: reaction in the MetaNetX namespace

Reaction: CMP (MNXM1103302) + GD1c (MNXM738013) = CMP-N-acetyl-beta-neuraminate (MNXM1103953) + GM1b (MNXM735781)
Not balanced or not checked.
Compounds:
- CMP (MNXM1103302; chebi:60377), C9H12N3O8P, charge -2, SMILES NC1=NC(=O)N([C@@H]2O[C@H](COP(=O)([O-])[O-])[C@@H](O)[C@H]2O)C=C1
- GD1c (MNXM738013; seedM:cpd21592)
- CMP-N-acetyl-beta-neuraminate (MNXM1103953; chebi:57812), C20H29N4O16P, charge -2, SMILES CC(=O)N[C@H]1[C@H]([C@H](O)[C@H](O)CO)O[C@](OP(=O)([O-])OC[C@H]2O[C@@H](N3C=CC(N)=NC3=O)[C@H](O)[C@@H]2O)(C(=O)[O-])C[C@@H]1O
- GM1b (MNXM735781; seedM:cpd21591)

The same reaction in each source database:
- ModelSEED rxn39556: CMP-N-acetylneuraminate + GM1b = CMP + GD1c
